Organism: Escherichia coli (strain UTI89 / UPEC)

Member: Anhydro-N-acetylmuramic acid kinase, gene anmK (UTI89_C1831), UniProt Q1RBF5, EC 2.7.1.170
  1,6-anhydro-N-acetyl-beta-muramate + ATP + H2O = N-acetyl-D-muramate 6-phosphate + ADP + H(+) [RHEA:24952]
  Function: Catalyzes the specific phosphorylation of 1,6-anhydro-N-acetylmuramic acid (anhMurNAc) with the simultaneous cleavage of the 1,6-anhydro ring, generating MurNAc-6-P. Is required for the utilization of anhMurNAc either imported from the medium or derived from its own cell wall murein, and thus plays a role in cell wall recycling.
  Evidence for the pathway: by sequence model
Member: N-acetylmuramic acid 6-phosphate etherase, gene murQ (UTI89_C2760), UniProt Q1R8U4, EC 4.2.1.126
  N-acetyl-D-muramate 6-phosphate + H2O = N-acetyl-D-glucosamine 6-phosphate + (R)-lactate [RHEA:26410]
  Function: Specifically catalyzes the cleavage of the D-lactyl ether substituent of MurNAc 6-phosphate, producing GlcNAc 6-phosphate and D-lactate. Together with AnmK, is also required for the utilization of anhydro-N-acetylmuramic acid (anhMurNAc) either imported from the medium or derived from its own cell wall murein, and thus plays a role in cell wall recycling.
  Evidence for the pathway: by sequence model
Member: N-acetyl-D-glucosamine kinase, gene nagK (UTI89_C1247), UniProt Q1RD35, EC 2.7.1.59
  N-acetyl-D-glucosamine + ATP = N-acetyl-D-glucosamine 6-phosphate + ADP + H(+) [RHEA:17417]
  Evidence for the pathway: by sequence model
Member: Beta-hexosaminidase, gene nagZ (UTI89_C1235), UniProt Q1RD47, EC 3.2.1.52
  Hydrolysis of terminal non-reducing N-acetyl-D-hexosamine residues in N-acetyl-beta-D-hexosaminides.
  Location: Cytoplasm
  Function: Plays a role in peptidoglycan recycling by cleaving the terminal beta-1,4-linked N-acetylglucosamine (GlcNAc) from peptide-linked peptidoglycan fragments, giving rise to free GlcNAc, anhydro-N-acetylmuramic acid and anhydro-N-acetylmuramic acid-linked peptides.
  Evidence for the pathway: by sequence model

Pathway: peptidoglycan recycling (cell wall biogenesis) in Escherichia coli (strain UTI89 / UPEC).
